iECABU_c1320: Membrane Lipid Metabolism
Organism: Escherichia coli ABU 83972
52 reactions and 15 genes.

reaction | equation | compartment | EC | gene rule | PMID
ACOAD1f: Acyl-CoA dehydrogenase (butanoyl-CoA) | Butanoyl-CoA + FAD <-> Crotonoyl-CoA + FADH2 | cytosol | 1.3.99.3, 1.3.8.1, 1.3.99.-, 1.3.3.6, 1.3.8.7 | fadE | -
ECOAH1: 3-hydroxyacyl-CoA dehydratase (3-hydroxybutanoyl-CoA) | (S)-3-Hydroxybutanoyl-CoA <-> Crotonoyl-CoA + H2O | cytosol | 4.2.1.150, 4.2.1.17, 4.2.1.55 | fadB or fadJ | -
ACOAD2f: Acyl-CoA dehydrogenase (hexanoyl-CoA) | FAD + Hexanoyl-CoA (n-C6:0CoA) <-> FADH2 + Trans-Hex-2-enoyl-CoA | cytosol | 1.3.99.3 | fadE | -
ECOAH2: 3-hydroxyacyl-CoA dehydratase (3-hydroxyhexanoyl-CoA) | (S)-3-Hydroxyhexanoyl-CoA <-> H2O + Trans-Hex-2-enoyl-CoA | cytosol | 4.2.1.17, 4.2.1.74 | fadB or fadJ | -
ACOAD3f: Acyl-CoA dehydrogenase (octanoyl-CoA) | FAD + Octanoyl-CoA (n-C8:0CoA) <-> FADH2 + Trans-Oct-2-enoyl-CoA | cytosol | 1.3.99.3, 1.3.99.-, 1.3.3.6, 1.3.8.8, 1.3.8.7 | fadE | -
ECOAH3: 3-hydroxyacyl-CoA dehydratase (3-hydroxyoctanoyl-CoA) | (S)-3-Hydroxyoctanoyl-CoA <-> H2O + Trans-Oct-2-enoyl-CoA | cytosol | 4.2.1.17, 4.2.1.74 | fadB or fadJ | -
ACOAD4f: Acyl-CoA dehydrogenase (decanoyl-CoA) | Decanoyl-CoA (n-C10:0CoA) + FAD <-> Trans-Dec-2-enoyl-CoA + FADH2 | cytosol | 1.3.99.3 | fadE | -
ECOAH4: 3-hydroxyacyl-CoA dehydratase (3-hydroxydecanoyl-CoA) | (S)-3-Hydroxydecanoyl-CoA <-> Trans-Dec-2-enoyl-CoA + H2O | cytosol | 4.2.1.17, 4.2.1.74 | fadB or fadJ | -
ACOAD5f: Acyl-CoA dehydrogenase (dodecanoyl-CoA) | Dodecanoyl-CoA (n-C12:0CoA) + FAD <-> Trans-Dodec-2-enoyl-CoA + FADH2 | cytosol | 1.3.99.3, 1.3.99.-, 1.3.3.6, 1.3.8.8, 1.3.8.7 | fadE | -
ECOAH5: 3-hydroxyacyl-CoA dehydratase (3-hydroxydodecanoyl-CoA) | (S)-3-Hydroxydodecanoyl-CoA <-> Trans-Dodec-2-enoyl-CoA + H2O | cytosol | 4.2.1.17, 4.2.1.74 | fadB or fadJ | -
ACOAD6f: Acyl-CoA dehydrogenase (tetradecanoyl-CoA) | FAD + Tetradecanoyl-CoA (n-C14:0CoA) <-> FADH2 + Trans-Tetradec-2-enoyl-CoA | cytosol | 1.3.99.3, 1.3.8.9, 1.3.99.-, 1.3.3.6, 1.3.8.8, 1.3.8.7 | fadE | -
CTECOAI6_copy1: 3-cis-2-trans-enoyl-CoA isomerase | Tetradecenoyl-CoA (n-C14:1CoA) <-> Trans-Tetradec-2-enoyl-CoA | cytosol | 5.3.3.8 | fadB | -
ECOAH6: 3-hydroxyacyl-CoA dehydratase (3-hydroxytetradecanoyl-CoA) | (S)-3-Hydroxytetradecanoyl-CoA <-> H2O + Trans-Tetradec-2-enoyl-CoA | cytosol | 4.2.1.17, 4.2.1.74 | fadB or fadJ | -
ACOAD8f: Acyl-CoA dehydrogenase (octadecanoyl-CoA) | FAD + Stearoyl-CoA (n-C18:0CoA) <-> FADH2 + Trans-Octadec-2-enoyl-CoA | cytosol | - | fadE | -
CTECOAI8_copy1: 3-cis-2-trans-enoyl-CoA isomerase | Octadecenoyl-CoA (n-C18:1CoA) <-> Trans-Octadec-2-enoyl-CoA | cytosol | 5.3.3.8 | fadB | -
ECOAH8: 3-hydroxyacyl-CoA dehydratase (3-hydroxyoctadecanoyl-CoA) | (S)-3-Hydroxyoctadecanoyl-CoA <-> H2O + Trans-Octadec-2-enoyl-CoA | cytosol | 4.2.1.134, 4.2.1.17 | fadB or fadJ | -
CTECOAI7_copy1: 3-cis-2-trans-enoyl-CoA isomerase | Hexadecenoyl-CoA (n-C16:1CoA) <-> Trans-Hexadec-2-enoyl-CoA | cytosol | 5.3.3.8 | fadB | -
ACOAD7f: Acyl-CoA dehydrogenase (hexadecanoyl-CoA) | FAD + Palmitoyl-CoA (n-C16:0CoA) <-> FADH2 + Trans-Hexadec-2-enoyl-CoA | cytosol | 1.3.99.3, 1.3.8.9, 1.3.99.-, 1.3.3.6, 1.3.8.8, 1.3.8.7 | fadE | -
ECOAH7: 3-hydroxyacyl-CoA dehydratase (3-hydroxyhexadecanoyl-CoA) | (S)-3-Hydroxyhexadecanoyl-CoA <-> H2O + Trans-Hexadec-2-enoyl-CoA | cytosol | 4.2.1.17, 4.2.1.74 | fadB or fadJ | -
CTECOAI8_copy2: 3-cis-2-trans-enoyl-CoA isomerase | Octadecenoyl-CoA (n-C18:1CoA) -> Trans-Octadec-2-enoyl-CoA | cytosol | 5.3.3.8 | fadB | -
CTECOAI7_copy2: 3-cis-2-trans-enoyl-CoA isomerase | Hexadecenoyl-CoA (n-C16:1CoA) -> Trans-Hexadec-2-enoyl-CoA | cytosol | 5.3.3.8 | fadB | -
CTECOAI6_copy2: 3-cis-2-trans-enoyl-CoA isomerase | Tetradecenoyl-CoA (n-C14:1CoA) -> Trans-Tetradec-2-enoyl-CoA | cytosol | 5.3.3.8 | fadB | -
ACCOAC: Acetyl-CoA carboxylase | Acetyl-CoA + ATP + Bicarbonate -> ADP + H+ + Malonyl CoA + Phosphate | cytosol | 6.4.1.2 | accA and accD and accB and accC | -
MCOATA: Malonyl-CoA-ACP transacylase | Acyl carrier protein + Malonyl CoA <-> CoA + Malonyl-[acyl-carrier protein] | cytosol | 2.3.1.85, 2.3.1.86, 2.3.1.0, 2.3.1.39, 2.3.1.- | acpP and fabD | -
KAS14: Beta-ketoacyl-ACP synthase | Acetyl-ACP + H+ + Malonyl-[acyl-carrier protein] -> Acyl carrier protein + Acetoacetyl-ACP + CO2 | cytosol | 2.3.1.180, 2.3.1.85, 2.3.1.86, 2.3.1.179, 2.3.1.-, 2.3.1.41 | fabB or fabF | -
ACOATA: Acetyl-CoA ACP transacylase | Acyl carrier protein + Acetyl-CoA <-> Acetyl-ACP + CoA | cytosol | 2.3.1.180, 2.3.1.85, 2.3.1.86, 2.3.1.179, 2.3.1.-, 2.3.1.38, 2.3.1.41 | acpP and fabH | -
KAS15: Beta-ketoacyl-ACP synthase (2) | Acetyl-CoA + H+ + Malonyl-[acyl-carrier protein] -> Acetoacetyl-ACP + CO2 + CoA | cytosol | 2.3.1.180 | fabH | -
MACPD: Malonyl-ACP decarboxylase | H+ + Malonyl-[acyl-carrier protein] -> Acetyl-ACP + CO2 | cytosol | 4.1.1.87 | fabB | -
ACACT1r: Acetyl-CoA C-acetyltransferase | 2 Acetyl-CoA <-> Acetoacetyl-CoA + CoA | cytosol | 2.3.1.9 | atoB or fadI or fadA | -
HACD1: 3-hydroxyacyl-CoA dehydrogenase (acetoacetyl-CoA) | Acetoacetyl-CoA + H+ + NADH <-> (S)-3-Hydroxybutanoyl-CoA + NAD+ | cytosol | 1.1.1.35 | fadB or fadJ | -
HACD1i: 3-hydroxyacyl-CoA dehydrogenase (acetoacetyl-CoA) | (S)-3-Hydroxybutanoyl-CoA + NAD+ -> Acetoacetyl-CoA + H+ + NADH | cytosol | 1.1.1.35 | fadB or fadJ | -
ACACT2r: Acetyl-CoA C-acyltransferase (butanoyl-CoA) (r) | Acetyl-CoA + Butanoyl-CoA <-> 3-Oxohexanoyl-CoA + CoA | cytosol | 2.3.1.9, 2.3.1.16 | fadI or fadA | -
HACD2: 3-hydroxyacyl-CoA dehydrogenase (3-oxohexanoyl-CoA) | 3-Oxohexanoyl-CoA + H+ + NADH <-> (S)-3-Hydroxyhexanoyl-CoA + NAD+ | cytosol | 1.1.1.35, 1.1.1.211 | fadB or fadJ | -
HACD2i: 3-hydroxyacyl-CoA dehydrogenase (3-oxohexanoyl-CoA) | (S)-3-Hydroxyhexanoyl-CoA + NAD+ -> 3-Oxohexanoyl-CoA + H+ + NADH | cytosol | 1.1.1.35, 1.1.1.211 | fadB or fadJ | -
ACACT3r: Acetyl-CoA C-acyltransferase (hexanoyl-CoA) (r) | Acetyl-CoA + Hexanoyl-CoA (n-C6:0CoA) <-> 3-Oxooctanoyl-CoA + CoA | cytosol | 2.3.1.9 | fadI or fadA | -
HACD3: 3-hydroxyacyl-CoA dehydrogenase (3-oxooctanoyl-CoA) | 3-Oxooctanoyl-CoA + H+ + NADH <-> (S)-3-Hydroxyoctanoyl-CoA + NAD+ | cytosol | 1.1.1.35, 1.1.1.211 | fadB or fadJ | -
HACD3i: 3-hydroxyacyl-CoA dehydrogenase (3-oxooctanoyl-CoA) | (S)-3-Hydroxyoctanoyl-CoA + NAD+ -> 3-Oxooctanoyl-CoA + H+ + NADH | cytosol | 1.1.1.35, 1.1.1.211 | fadJ or fadB | -
ACACT4r: Acetyl-CoA C-acyltransferase (octanoyl-CoA) (r) | Acetyl-CoA + Octanoyl-CoA (n-C8:0CoA) <-> 3-Oxodecanoyl-CoA + CoA | cytosol | 2.3.1.9, 2.3.1.16 | fadI or fadA | -
HACD4: 3-hydroxyacyl-CoA dehydrogenase (3-oxodecanoyl-CoA) | 3-Oxodecanoyl-CoA + H+ + NADH <-> (S)-3-Hydroxydecanoyl-CoA + NAD+ | cytosol | 1.1.1.35, 1.1.1.211 | fadB or fadJ | -
HACD4i: 3-hydroxyacyl-CoA dehydrogenase (3-oxodecanoyl-CoA) | (S)-3-Hydroxydecanoyl-CoA + NAD+ -> 3-Oxodecanoyl-CoA + H+ + NADH | cytosol | 1.1.1.35, 1.1.1.211 | fadB or fadJ | -
ACACT5r: Acetyl-CoA C-acyltransferase (decanoyl-CoA) (r) | Acetyl-CoA + Decanoyl-CoA (n-C10:0CoA) <-> 3-Oxododecanoyl-CoA + CoA | cytosol | 2.3.1.9 | fadI or fadA | -
HACD5: 3-hydroxyacyl-CoA dehydrogenase (3-oxododecanoyl-CoA) | 3-Oxododecanoyl-CoA + H+ + NADH <-> (S)-3-Hydroxydodecanoyl-CoA + NAD+ | cytosol | 1.1.1.35, 1.1.1.211 | fadB or fadJ | -
HACD5i: 3-hydroxyacyl-CoA dehydrogenase (3-oxododecanoyl-CoA) | (S)-3-Hydroxydodecanoyl-CoA + NAD+ -> 3-Oxododecanoyl-CoA + H+ + NADH | cytosol | 1.1.1.35, 1.1.1.211 | fadB or fadJ | -
ACACT6r: Acetyl-CoA C-acyltransferase (dodecanoyl-CoA) (r) | Acetyl-CoA + Dodecanoyl-CoA (n-C12:0CoA) <-> 3-Oxotetradecanoyl-CoA + CoA | cytosol | 2.3.1.9, 2.3.1.16 | fadI or fadA | -
HACD6: 3-hydroxyacyl-CoA dehydrogenase (3-oxotetradecanoyl-CoA) | 3-Oxotetradecanoyl-CoA + H+ + NADH <-> (S)-3-Hydroxytetradecanoyl-CoA + NAD+ | cytosol | 1.1.1.35, 1.1.1.211 | fadB or fadJ | -
HACD6i: 3-hydroxyacyl-CoA dehydrogenase (3-oxotetradecanoyl-CoA) | (S)-3-Hydroxytetradecanoyl-CoA + NAD+ -> 3-Oxotetradecanoyl-CoA + H+ + NADH | cytosol | 1.1.1.35, 1.1.1.211 | fadB or fadJ | -
ACACT7r: Acetyl-CoA C-acyltransferase (tetradecanoyl-CoA) (r) | Acetyl-CoA + Tetradecanoyl-CoA (n-C14:0CoA) <-> 3-Oxohexadecanoyl-CoA + CoA | cytosol | 2.3.1.9, 2.3.1.16, 2.3.1.155 | fadI or fadA | -
HACD7: 3-hydroxyacyl-CoA dehydrogenase (3-oxohexadecanoyl-CoA) | 3-Oxohexadecanoyl-CoA + H+ + NADH <-> (S)-3-Hydroxyhexadecanoyl-CoA + NAD+ | cytosol | 1.1.1.35, 1.1.1.211 | fadB or fadJ | -
HACD7i: 3-hydroxyacyl-CoA dehydrogenase (3-oxohexadecanoyl-CoA) | (S)-3-Hydroxyhexadecanoyl-CoA + NAD+ -> 3-Oxohexadecanoyl-CoA + H+ + NADH | cytosol | 1.1.1.35, 1.1.1.211 | fadB or fadJ | -
ACACT8r: Acetyl-CoA acyltransferase (hexadecanoyl-CoA), (r) | 3-Oxooctadecanoyl-CoA + CoA <-> Acetyl-CoA + Palmitoyl-CoA (n-C16:0CoA) | cytosol | - | fadI or fadA | -
HACD8: 3-hydroxyacyl-CoA dehydrogenase (3-oxooctadecanoyl-CoA), peroxisomal | 3-Oxooctadecanoyl-CoA + H+ + NADH <-> (S)-3-Hydroxyoctadecanoyl-CoA + NAD+ | cytosol | 1.1.1.35 | fadB or fadJ | -
HACD8i: 3-hydroxyacyl-CoA dehydrogenase (3-oxooctadecanoyl-CoA) | (S)-3-Hydroxyoctadecanoyl-CoA + NAD+ -> 3-Oxooctadecanoyl-CoA + H+ + NADH | cytosol | 1.1.1.35 | fadB or fadJ | -